Complement system activation components
Organism: Homo sapiens
Source: HGNC, mainclass

Members (28):
- 2, C1QA, C1QB, C1QC, C1R, C1S, C2, C3, C4A, C4B, C5, C6, C7, C8A, C8B, C8G, C9, CFB, CFD, CFP, COLEC10, COLEC11, FCN1, FCN2, FCN3, MASP1, MASP2, MBL2